YIL060W (SGD:S000001322)
Organism: Saccharomyces cerevisiae S288C
Type: Gene Ontology causal activity model

Annotated activities:
- YIL060W has no recorded molecular function [GO_REF:0000015]
- YIL060W has no recorded biological process [GO_REF:0000015]
Other statements:
- YIL060W (located in mitochondrion) [PMID 24360837]